Relations of Homo sapiens H3P6 in Comparative Toxicogenomics Database, through Pathway Commons

H3P6 is affected by bisphenol A [PMID 30903817]; dicrotophos [PMID 28302478]; valproic acid [PMID 29154799].